microRNA: hsa-miR-376b-3p
Species: Mus musculus
Database: miRTarBase
Content: experimentally tested microRNA to target interactions; genes are those of the organism named

Weak evidence from HITS-CLIP聽, PMID 24038734 (1):
Tgfbr3
